A KEGG ortholog group

## Functional classification
- KEGG Orthology (KO) > Brite Hierarchies > Protein families: genetic information processing > Membrane trafficking
- Enzymes > 2. Transferases > 2.3  Acyltransferases > 2.3.1  Transferring groups other than aminoacyl groups > 2.3.1.225  protein S-acyltransferase
- Membrane trafficking > SNARE > SNARE associated proteins > Palmitoyltransferases

This ortholog is palmitoyltransferase ZDHHC2/15/20.
KEGG ortholog K20028
Symbol: ZDHHC2_15_20
EC: 2.3.1.225

## Genes in model organisms
- Homo sapiens (human): ZDHHC15, ZDHHC20, ZDHHC2
- Mus musculus (house mouse): Zdhhc15, Zdhhc2, Zdhhc20
- Drosophila melanogaster (fruit fly): CG1407, CG17287
- Caenorhabditis elegans (nematode): dhhc-4
- Saccharomyces cerevisiae (budding yeast): PFA3
- Arabidopsis thaliana (thale cress): AT3G60800, AT4G00840, AT4G22750
- Rattus norvegicus (rat): Zdhhc2, Zdhhc20, Zdhhc15
- Danio rerio (zebrafish): zdhhc20b, zdhhc15a, zdhhc2, zdhhc20a, zdhhc15b
- Oryza sativa japonica (Japanese rice): 4334485, 4343180

## Cross-references
- COG: COG5273
- GO: 0019706

## References
- Zeidman R et al. DHHC2 is a protein S-acyltransferase for Lck. Mol Membr Biol 28:473-86 (2011) doi:10.3109/09687688.2011.630682
- Greaves J et al. The palmitoyl transferase DHHC2 targets a dynamic membrane cycling pathway: regulation by a C-terminal domain. Mol Biol Cell 22:1887-95 (2011) doi:10.1091/mbc.E10-11-0924
